Text mining of the figure suggests these Homo sapiens genes: TRIT1, ZNF346, KLK15, CDKN2A, ARRB1, PIN1, BAK1, PTPN5, GNAO1, ARRB2, EBF1, EBF2

Caption: Expression patterns of the most relevant genes related to hormone biosynthesis/homeostasis, perception, and signal transduction plotted within the correspondent KEGG maps (the pathway code is also indicated at the top-right of eachmap). Only the most relevant part of the pathways of brassinosteroids (A), gibberellins (B), ethylene (C), auxin (D), abscisic acid (E), cytokinins (F), and jasmonate (G) were extracted (the whole maps are available as –) and represented according to the standard KEGG visualization, with the same colors rendered by Pathview () and some slight variations (an additional legend is provided): the names of the compounds and the key enzymes/proteins are reported with regular and bold fonts, respectively. Concerning the ERFs, only those with consistent expression patterns in both years are reported along with their nomenclature () and classification. The differential expression level was calculated as log2-ratio (Flooded versus Control), scale-centered for each time point, and color-coded as displayed in the legend (blue: <–1; red: >+1). Each box, representing a specific enzymatic or regulatory step, is divided in three sub-boxes representing the different time points: from left to right T1, T2, and T6.
Paper: Flooding Responses on Grapevine: A Physiological, Transcriptional, and Metabolic Perspective. Benedetto Ruperti, et al. Front Plant Sci. 2019;10:339. PMC6443911, F8
Pathway figure: Expression patterns of the most relevant genes related to hormone biosynthesis/homeostasis, perception, and signal transduction plotted within the correspondent KEGG maps (the pathway code is also indicated at the top-right of eachmap)
